PWARSN (Homo sapiens): relations recorded in Comparative Toxicogenomics Database

PWARSN is affected by benzo[a]pyrene [PMID 27901495]; fipronil [PMID 28991164]; sunitinib [PMID 31533062].